Relations of Homo sapiens RRM1 in Recon X, through Pathway Commons
Pathway Commons derived these pairs by rule from the database's reactions. Any PMIDs belong to those reactions, and may not test the pair.

RRM1 catalyses a step that follows the step catalysed by A4GALT [PMID 10747952, 10748143, 11896312, 14729598, 16376858]; ABCD1 [PMID 15907797, 17530838, 18286258]; ACOT6 [PMID 9153233, 10092594, 10578051, 15907797, 16103133, 16940157 and 2 more]; ACSL1 [PMID 15907797, 17530838, 18286258]; ACSL3 [PMID 15907797, 17530838, 18286258]; ACSL5 [PMID 15907797, 17530838, 18286258]; AK1 [PMID 14729598, 16376858]; AK5 [PMID 9434148, 10215863, 14729598, 16376858]; AK7 [PMID 14729598, 16376858]; ALAS1 [PMID 2263504, 7592562]; ALAS2 [PMID 2263504, 7592562]; ALDH5A1 [PMID 4276999, 11945275, 14729598]; ALG5 [PMID 8280060, 10359825, 14729598, 16376858]; ATP1A1 [PMID 1324004, 2206910, 8833915, 9159180, 10456317, 12719981 and 5 more]; ATP1A2 [PMID 1324004, 2206910, 8833915, 9159180, 10456317, 12719981 and 5 more]; ATP1A3 [PMID 1324004, 2206910, 8833915, 9159180, 10456317, 12719981 and 5 more]; ATP1A4 [PMID 1324004, 2206910, 8833915, 9159180, 10456317, 12719981 and 5 more]; ATP1B1 [PMID 1324004, 2206910, 8833915, 9159180, 10456317, 12719981 and 5 more]; ATP1B2 [PMID 1324004, 2206910, 8833915, 9159180, 10456317, 12719981 and 5 more]; ATP1B3 [PMID 1324004, 2206910, 8833915, 9159180, 10456317, 12719981 and 5 more]; ATP1B4 [PMID 1324004, 2206910, 8833915, 9159180, 10456317, 12719981 and 5 more]; ATP6V0A1 [PMID 10224039, 12628346, 14729598]; ATP6V0A2 [PMID 10224039, 12628346, 14729598]; ATP6V0A4 [PMID 10224039, 12628346, 14729598]; ATP6V0B [PMID 10224039, 12628346, 14729598].
RRM1 catalyses a step that follows the step catalysed by ATP6V0C [PMID 10224039, 12628346, 14729598]; ATP6V0D1 [PMID 10224039, 12628346, 14729598]; ATP6V0D2 [PMID 10224039, 12628346, 14729598]; ATP6V0E1 [PMID 10224039, 12628346, 14729598]; ATP6V1A [PMID 10224039, 12628346, 14729598]; ATP6V1B1 [PMID 10224039, 12628346, 14729598]; ATP6V1B2 [PMID 10224039, 12628346, 14729598]; ATP6V1C1 [PMID 10224039, 12628346, 14729598]; ATP6V1C2 [PMID 10224039, 12628346, 14729598]; ATP6V1D [PMID 10224039, 12628346, 14729598]; ATP6V1E1 [PMID 10224039, 12628346, 14729598]; ATP6V1E2 [PMID 10224039, 12628346, 14729598]; ATP6V1F [PMID 10224039, 12628346, 14729598]; ATP6V1G1 [PMID 10224039, 12628346, 14729598]; ATP6V1G2 [PMID 10224039, 12628346, 14729598]; ATP6V1G3 [PMID 10224039, 12628346, 14729598]; ATP6V1H [PMID 10224039, 12628346, 14729598]; BAAT [PMID 9153233, 10092594, 10578051, 15907797, 16103133, 16940157 and 2 more]; CMPK1 [PMID 10462544, 11912132, 14729598, 16376858]; DHFR [PMID 1631094, 6504041, 6882460, 15153070]; DPM2 [PMID 7680492, 8193350, 8407896, 8806613, 9325057, 9463366 and 6 more]; ENTPD1 [PMID 7592562]; ENTPD3 [PMID 7592562]; ENTPD8 [PMID 7592562]; FASN [PMID 2669958, 11756679, 15507492, 15907797, 17530838, 18286258].
RRM1 catalyses a step that follows the step catalysed by GCAT [PMID 2263504, 7592562]; GNE [PMID 10330343, 10431835, 14729598, 16376858]; GSR [PMID 2500149, 6841358, 7294831, 8143727, 15907797, 17530838 and 1 more]; GUK1 [PMID 8663313, 14729598, 16376858]; GYG1 [PMID 8602861, 9857012, 14729598, 15238248]; GYG2 [PMID 8602861, 9857012, 14729598, 15238248]; GYS1 [PMID 8602861, 9857012, 14729598, 15238248]; GYS2 [PMID 8602861, 9857012, 14729598, 15238248]; HAS2 [PMID 8651928, 8798477, 8798544, 9083017, 12512858, 14729598 and 1 more]; HAS3 [PMID 8651928, 8798477, 8798544, 9083017, 12512858, 14729598 and 1 more]; KIAA0319 [PMID 4276999, 11945275, 14729598]; LPO [PMID 1324004, 2206910, 10753880, 12719981, 15166008, 16956961 and 2 more]; NADK [PMID 11594753, 14729598, 16376858]; NME1 [PMID 9924799, 14729598, 16376858]; NME2 [PMID 9924799, 14729598, 16376858]; NME3 [PMID 14729598, 16376858]; NME6 [PMID 14729598, 16376858]; PIGA [PMID 7680492, 8193350, 8407896, 8806613, 9325057, 9463366 and 7 more]; PIGC [PMID 7680492, 8193350, 8407896, 8806613, 9325057, 9463366 and 7 more]; PIGH [PMID 7680492, 8193350, 8407896, 8806613, 9325057, 9463366 and 7 more]; PIGP [PMID 7680492, 8193350, 8407896, 8806613, 9325057, 9463366 and 7 more]; PIGQ [PMID 7680492, 8193350, 8407896, 8806613, 9325057, 9463366 and 7 more]; SCD [PMID 14967823, 15907797, 17530838, 18286258]; SGPL1 [PMID 1459, 8132483, 14598172, 14729598, 18406340]; SI [PMID 11945275, 14729598].
RRM1 catalyses a step that follows the step catalysed by SLC11A2 [PMID 11076394, 11076396, 14579113, 14722772]; SLC12A1 [PMID 1324004, 2206910, 7629105, 8640224, 10617769, 12657561 and 7 more]; SLC12A4 [PMID 1324004, 2206910, 8663127, 10187864, 10347194, 10600773 and 8 more]; SLC12A5 [PMID 1324004, 2206910, 8663127, 10187864, 10347194, 10600773 and 8 more]; SLC12A6 [PMID 1324004, 2206910, 8663127, 10187864, 10347194, 10600773 and 8 more]; SLC12A7 [PMID 1324004, 2206910, 8663127, 10187864, 10347194, 10600773 and 8 more]; SLC13A1 [PMID 1324004, 2206910, 10811962, 11161786, 12719981, 14722772 and 4 more]; SLC13A2 [PMID 1324004, 2206910, 8946005, 8967342, 12177002, 12445824 and 6 more]; SLC13A3 [PMID 1324004, 2206910, 10099705, 10794676, 11076394, 11076396 and 7 more]; SLC13A4 [PMID 1324004, 2206910, 10535998, 12719981, 14722772, 15166008 and 4 more]; SLC13A5 [PMID 1324004, 2206910, 8946005, 8967342, 12177002, 12445824 and 6 more]; SLC17A1 [PMID 1324004, 2206910, 8815811, 12719981, 12750889, 12759754 and 6 more]; SLC17A2 [PMID 1324004, 2206910, 8815811, 12719981, 12750889, 12759754 and 6 more]; SLC17A3 [PMID 1324004, 2206910, 8815811, 12719981, 12750889, 12759754 and 6 more]; SLC17A4 [PMID 1324004, 2206910, 8815811, 12719981, 12750889, 12759754 and 6 more]; SLC19A1 [PMID 1631094, 6882460, 11375437, 14770311, 15153070]; SLC20A1 [PMID 1324004, 2206910, 8815811, 12719981, 12750889, 12759754 and 6 more]; SLC23A1 [PMID 1324004, 2206910, 10471399, 10556483, 10556521, 10631088 and 7 more]; SLC24A2 [PMID 1324004, 2206910, 9478004, 10484410, 10662833, 11294880 and 8 more]; SLC24A3 [PMID 1324004, 2206910, 9478004, 10484410, 10662833, 11294880 and 8 more]; SLC26A1 [PMID 12759755, 14722772]; SLC26A11 [PMID 12759755, 14722772]; SLC26A2 [PMID 12759755, 14722772]; SLC26A3 [PMID 12759755, 14722772]; SLC26A7 [PMID 12759755, 14722772].
RRM1 catalyses a step that follows the step catalysed by SLC26A9 [PMID 12759755, 14722772]; SLC27A2 [PMID 1324004, 2206910, 10479480, 12719981, 12856180, 14722772 and 5 more]; SLC27A3 [PMID 1324004, 2206910, 9878842, 12719981, 12856180, 14722772 and 5 more]; SLC27A4 [PMID 9, 2009, 1324004, 2206910, 9878842, 10518211 and 12 more]; SLC27A5 [PMID 1324004, 2206910, 10479480, 12719981, 12856180, 14722772 and 5 more]; SLC34A2 [PMID 1324004, 2206910, 8815811, 12719981, 12750889, 12759754 and 6 more]; SLC34A3 [PMID 1324004, 2206910, 8815811, 12719981, 12750889, 12759754 and 6 more]; SLC38A3 [PMID 1324004, 2206910, 10823827, 12719981, 12845534, 14722772 and 4 more]; SLC38A5 [PMID 1324004, 2206910, 10823827, 12719981, 12845534, 14722772 and 4 more]; SLC46A1 [PMID 1631094, 6882460, 15153070]; SLC4A1 [PMID 1324004, 2206910, 11302728, 12027221, 12719981, 14722772 and 4 more]; SLC4A10 [PMID 1324004, 2206910, 12719981, 14722772, 15166008, 16956961 and 2 more]; SLC4A2 [PMID 1324004, 2206910, 11302728, 12027221, 12719981, 14722772 and 4 more]; SLC4A7 [PMID 1324004, 2206910, 10993873, 11875267, 12719981, 14722772 and 4 more]; SLC4A8 [PMID 1324004, 2206910, 12719981, 14722772, 15166008, 16956961 and 2 more]; SLC4A9 [PMID 1324004, 2206910, 11302728, 12027221, 12719981, 14722772 and 4 more]; SLC5A1 [PMID 1324004, 1372904, 2206910, 2490366, 7537337, 7789985 and 16 more]; SLC5A10 [PMID 1324004, 1372904, 1415574, 2206910, 7537337, 7789985 and 11 more]; SLC5A11 [PMID 1324004, 1372904, 2206910, 7537337, 7789985, 12039040 and 9 more]; SLC5A12 [PMID 1324004, 1372904, 1415574, 2206910, 7537337, 7789985 and 11 more]; SLC5A2 [PMID 1324004, 1372904, 1415574, 2206910, 7537337, 7789985 and 11 more]; SLC5A3 [PMID 1324004, 1372904, 1415574, 2206910, 2490366, 7537337 and 22 more]; SLC5A5 [PMID 1324004, 1372904, 2206910, 2490366, 7537337, 7789985 and 16 more]; SLC5A7 [PMID 1324004, 2206910, 11027560, 11068039, 12675135, 12719981 and 5 more]; SLC5A9 [PMID 1324004, 1372904, 1415574, 2206910, 7537337, 7789985 and 12 more].
RRM1 catalyses a step that follows the step catalysed by SLC6A1 [PMID 1324004, 2206910, 12719981, 14722772, 15166008, 16956961 and 2 more]; SLC6A11 [PMID 1324004, 2206910, 12719981, 14722772, 15166008, 16956961 and 2 more]; SLC6A12 [PMID 1324004, 2206910, 12719981, 14722772, 15166008, 16956961 and 2 more]; SLC6A13 [PMID 1324004, 2206910, 12719981, 14722772, 15166008, 16956961 and 2 more]; SLC6A2 [PMID 1324004, 2206910, 12719981, 14722772, 15166008, 16956961 and 2 more]; SLC6A3 [PMID 1324004, 2206910, 12719981, 14722772, 15166008, 16956961 and 2 more]; SLC6A4 [PMID 1324004, 2206910, 12719981, 14722772, 15166008, 16956961 and 2 more]; SLC6A5 [PMID 1324004, 2206910, 12719981, 14722772, 15166008, 16956961 and 2 more]; SLC6A6 [PMID 1324004, 2206910, 12719981, 14722772, 15166008, 16956961 and 2 more]; SLC6A7 [PMID 1324004, 2206910, 12719981, 14722772, 15166008, 16956961 and 2 more]; SLC6A8 [PMID 1324004, 2206910, 12719981, 14722772, 15166008, 16956961 and 2 more]; SLC7A9 [PMID 1324004, 2206910, 11076394, 11076396, 12719981, 12811560 and 6 more]; SLC8A2 [PMID 1324004, 2206910, 2484986, 12406570, 12719981, 14722772 and 4 more]; SLC9A1 [PMID 1324004, 2206910, 2536298, 2581505, 7631746, 7759094 and 11 more]; SLC9A2 [PMID 1324004, 2206910, 2536298, 2581505, 7631746, 7759094 and 11 more]; SLC9A3 [PMID 1324004, 2206910, 2536298, 2581505, 7631746, 7759094 and 11 more]; SLC9A4 [PMID 1324004, 2206910, 2536298, 2581505, 7631746, 7759094 and 11 more]; SLCO1A2 [PMID 8787677, 9007731, 9334206, 12507753, 14722772]; SLCO1B1 [PMID 9007731, 9334206, 10358072, 12507753, 14722772]; SLCO1C1 [PMID 9007731, 9334206, 12507753, 14722772]; SLCO2A1 [PMID 8787677, 9334206, 12507753, 14722772]; SLCO2B1 [PMID 9007731, 9334206, 12507753, 14722772]; SLCO3A1 [PMID 8787677, 9007731, 9334206, 12507753, 14722772]; SLCO4A1 [PMID 8787677, 9007731, 9334206, 12507753, 14722772]; TCIRG1 [PMID 10224039, 12628346, 14729598].
RRM1 catalyses a step that follows the step catalysed by TYMS [PMID 1631094, 2243092, 6882460, 14967037, 15153070]; UGT1A1 [PMID 1339448, 2229315, 2627761, 3090812, 3988241, 7263841 and 12 more].
RRM1 catalyses a step that precedes the step catalysed by ABCD1 [PMID 15907797, 17530838, 18286258]; ACACA [PMID 14722772]; ACACB [PMID 14722772]; ACAD8 [PMID 11768308, 14729598]; ACAD9 [PMID 11768308, 14729598]; ACADL [PMID 11768308, 14729598]; ACADM [PMID 11768308, 14729598]; ACADVL [PMID 11768308, 14729598]; ACOT6 [PMID 9153233, 10092594, 10578051, 15907797, 16103133, 16940157 and 2 more]; ACOX1 [PMID 11768308, 14729598]; ACOX3 [PMID 11768308, 14729598]; ACP2 [PMID 1324004, 2206910, 3741411, 6884990, 10884298, 12239217 and 7 more]; ACP3 [PMID 1324004, 2206910, 3741411, 6884990, 10884298, 12239217 and 7 more]; ACP5 [PMID 1324004, 2206910, 3741411, 6884990, 10884298, 12239217 and 7 more]; ACP6 [PMID 1324004, 2206910, 3741411, 6884990, 10884298, 12239217 and 7 more]; AK5 [PMID 10215863, 14729598]; ALPG [PMID 1324004, 2206910, 3741411, 6884990, 10884298, 12239217 and 7 more]; ALPI [PMID 1324004, 2206910, 3741411, 6884990, 10884298, 12239217 and 7 more]; ALPL [PMID 1324004, 2206910, 3741411, 6884990, 10884298, 12239217 and 7 more]; ALPP [PMID 1324004, 2206910, 3741411, 6884990, 10884298, 12239217 and 7 more]; ATP1A1 [PMID 1324004, 2206910, 8833915, 9159180, 10456317, 12719981 and 5 more]; ATP1A2 [PMID 1324004, 2206910, 8833915, 9159180, 10456317, 12719981 and 5 more]; ATP1A3 [PMID 1324004, 2206910, 8833915, 9159180, 10456317, 12719981 and 5 more]; ATP1A4 [PMID 1324004, 2206910, 8833915, 9159180, 10456317, 12719981 and 5 more]; ATP1B1 [PMID 1324004, 2206910, 8833915, 9159180, 10456317, 12719981 and 5 more].
RRM1 catalyses a step that precedes the step catalysed by ATP1B2 [PMID 1324004, 2206910, 8833915, 9159180, 10456317, 12719981 and 5 more]; ATP1B3 [PMID 1324004, 2206910, 8833915, 9159180, 10456317, 12719981 and 5 more]; ATP1B4 [PMID 1324004, 2206910, 8833915, 9159180, 10456317, 12719981 and 5 more]; BAAT [PMID 1324004, 2206910, 9153233, 10092594, 10578051, 10884298 and 11 more]; CA1 [PMID 7574487, 11101628, 11172051, 11676494, 14600151, 14722772]; CA12 [PMID 7574487, 11101628, 11172051, 11676494, 14600151, 14722772]; CA13 [PMID 7574487, 11101628, 11172051, 11676494, 14600151, 14722772]; CA2 [PMID 7574487, 11101628, 11172051, 11676494, 14600151, 14722772]; CA3 [PMID 7574487, 11101628, 11172051, 11676494, 14600151, 14722772]; CA4 [PMID 7574487, 11101628, 11172051, 11676494, 14600151, 14722772]; CA7 [PMID 7574487, 11101628, 11172051, 11676494, 14600151, 14722772]; CA9 [PMID 7574487, 11101628, 11172051, 11676494, 14600151, 14722772]; CAD [PMID 14722772]; CMPK1 [PMID 10462544, 11912132, 14729598]; CPT1A [PMID 1988962, 15907797, 17530838, 18286258]; CPT1B [PMID 1988962, 15907797, 17530838, 18286258]; CPT1C [PMID 1988962, 15907797, 17530838, 18286258]; CPT2 [PMID 1988962, 15907797, 17530838, 18286258]; DHFR [PMID 1631094, 6504041, 6882460, 15153070]; DTYMK [PMID 14729598]; ENTPD1 [PMID 7592562]; ENTPD3 [PMID 7592562]; ENTPD8 [PMID 7592562]; FADS2 [PMID 15907797, 17530838, 18286258]; FPGS [PMID 1631094, 6882460, 10777604, 15153070].
RRM1 catalyses a step that precedes the step catalysed by GSR [PMID 2500149, 6841358, 7294831, 8143727, 15907797, 17530838 and 1 more]; GUK1 [PMID 14729598]; HMGCR [PMID 9923963, 11306702, 14729598]; MTHFD1 [PMID 8218174, 8522195, 12207015, 12764149, 12937168]; MTHFD1L [PMID 8218174, 8522195, 12207015, 12764149, 12937168]; MTHFD2 [PMID 8218174, 8522195, 12207015, 12764149, 12937168]; NME1 [PMID 9924799, 14729598, 16376858]; NME2 [PMID 9924799, 14729598, 16376858]; NME3 [PMID 14729598, 16376858]; NME6 [PMID 14729598, 16376858]; PRDX6 [PMID 1324004, 2206910, 10753880, 12719981, 15166008, 16956961 and 2 more]; SCD [PMID 14967823, 15907797, 17530838, 18286258]; SLC11A2 [PMID 11076394, 11076396, 14579113, 14722772]; SLC12A1 [PMID 1324004, 2206910, 7629105, 8640224, 10617769, 12657561 and 7 more]; SLC12A4 [PMID 1324004, 2206910, 8663127, 10187864, 10347194, 10600773 and 8 more]; SLC12A5 [PMID 1324004, 2206910, 8663127, 10187864, 10347194, 10600773 and 8 more]; SLC12A6 [PMID 1324004, 2206910, 8663127, 10187864, 10347194, 10600773 and 8 more]; SLC12A7 [PMID 1324004, 2206910, 8663127, 10187864, 10347194, 10600773 and 8 more]; SLC13A1 [PMID 1324004, 2206910, 10811962, 11161786, 12719981, 14722772 and 4 more]; SLC13A2 [PMID 1324004, 2206910, 8946005, 8967342, 12177002, 12445824 and 6 more]; SLC13A3 [PMID 1324004, 2206910, 10099705, 10794676, 11076394, 11076396 and 7 more]; SLC13A4 [PMID 1324004, 2206910, 10535998, 12719981, 14722772, 15166008 and 4 more]; SLC13A5 [PMID 1324004, 2206910, 8946005, 8967342, 12177002, 12445824 and 6 more]; SLC17A1 [PMID 1324004, 2206910, 8815811, 12719981, 12750889, 12759754 and 6 more]; SLC17A2 [PMID 1324004, 2206910, 8815811, 12719981, 12750889, 12759754 and 6 more].
RRM1 catalyses a step that precedes the step catalysed by SLC17A3 [PMID 1324004, 2206910, 8815811, 12719981, 12750889, 12759754 and 6 more]; SLC17A4 [PMID 1324004, 2206910, 8815811, 12719981, 12750889, 12759754 and 6 more]; SLC19A1 [PMID 1631094, 6882460, 11375437, 14770311, 15153070]; SLC20A1 [PMID 1324004, 2206910, 8815811, 12719981, 12750889, 12759754 and 6 more]; SLC23A1 [PMID 1324004, 2206910, 10471399, 10556483, 10556521, 10631088 and 7 more]; SLC24A2 [PMID 1324004, 2206910, 9478004, 10484410, 10662833, 11294880 and 8 more]; SLC24A3 [PMID 1324004, 2206910, 9478004, 10484410, 10662833, 11294880 and 8 more]; SLC25A19 [PMID 11226231, 14729598]; SLC26A1 [PMID 12759755, 14722772]; SLC26A11 [PMID 12759755, 14722772]; SLC26A2 [PMID 12759755, 14722772]; SLC26A3 [PMID 12759755, 14722772]; SLC26A7 [PMID 12759755, 14722772]; SLC26A9 [PMID 12759755, 14722772]; SLC27A2 [PMID 1324004, 2206910, 10479480, 12719981, 12856180, 14722772 and 5 more]; SLC27A3 [PMID 1324004, 2206910, 9878842, 12719981, 12856180, 14722772 and 5 more]; SLC27A4 [PMID 1324004, 2206910, 9878842, 12719981, 12856180, 14722772 and 5 more]; SLC27A5 [PMID 1324004, 2206910, 10479480, 12719981, 12856180, 14722772 and 5 more]; SLC34A2 [PMID 1324004, 2206910, 8815811, 12719981, 12750889, 12759754 and 6 more]; SLC34A3 [PMID 1324004, 2206910, 8815811, 12719981, 12750889, 12759754 and 6 more]; SLC38A3 [PMID 1324004, 2206910, 10823827, 12719981, 12845534, 14722772 and 4 more]; SLC38A5 [PMID 1324004, 2206910, 10823827, 12719981, 12845534, 14722772 and 4 more]; SLC4A1 [PMID 1324004, 2206910, 11302728, 12027221, 12719981, 14722772 and 4 more]; SLC4A10 [PMID 1324004, 2206910, 12719981, 14722772, 15166008, 16956961 and 2 more]; SLC4A2 [PMID 1324004, 2206910, 11302728, 12027221, 12719981, 14722772 and 4 more].
RRM1 catalyses a step that precedes the step catalysed by SLC4A7 [PMID 1324004, 2206910, 10993873, 11875267, 12719981, 14722772 and 4 more]; SLC4A8 [PMID 1324004, 2206910, 12719981, 14722772, 15166008, 16956961 and 2 more]; SLC4A9 [PMID 1324004, 2206910, 11302728, 12027221, 12719981, 14722772 and 4 more]; SLC5A1 [PMID 1324004, 1372904, 2206910, 2490366, 7537337, 7789985 and 16 more]; SLC5A10 [PMID 1324004, 1372904, 1415574, 2206910, 7537337, 7789985 and 11 more]; SLC5A11 [PMID 1324004, 1372904, 2206910, 7537337, 7789985, 12039040 and 9 more]; SLC5A12 [PMID 1324004, 1372904, 1415574, 2206910, 7537337, 7789985 and 11 more]; SLC5A2 [PMID 1324004, 1372904, 1415574, 2206910, 7537337, 7789985 and 11 more]; SLC5A3 [PMID 1324004, 1372904, 1415574, 2206910, 2490366, 7537337 and 22 more]; SLC5A5 [PMID 1324004, 1372904, 2206910, 2490366, 7537337, 7789985 and 16 more]; SLC5A7 [PMID 1324004, 2206910, 11027560, 11068039, 12675135, 12719981 and 5 more]; SLC5A9 [PMID 1324004, 1372904, 1415574, 2206910, 7537337, 7789985 and 12 more]; SLC6A1 [PMID 1324004, 2206910, 12719981, 14722772, 15166008, 16956961 and 2 more]; SLC6A11 [PMID 1324004, 2206910, 12719981, 14722772, 15166008, 16956961 and 2 more]; SLC6A12 [PMID 1324004, 2206910, 12719981, 14722772, 15166008, 16956961 and 2 more]; SLC6A13 [PMID 1324004, 2206910, 12719981, 14722772, 15166008, 16956961 and 2 more]; SLC6A2 [PMID 1324004, 2206910, 12719981, 14722772, 15166008, 16956961 and 2 more]; SLC6A3 [PMID 1324004, 2206910, 12719981, 14722772, 15166008, 16956961 and 2 more]; SLC6A4 [PMID 1324004, 2206910, 12719981, 14722772, 15166008, 16956961 and 2 more]; SLC6A5 [PMID 1324004, 2206910, 12719981, 14722772, 15166008, 16956961 and 2 more]; SLC6A6 [PMID 1324004, 2206910, 8010975, 12719981, 14722772, 15166008 and 3 more]; SLC6A7 [PMID 1324004, 2206910, 12719981, 14722772, 15166008, 16956961 and 2 more]; SLC6A8 [PMID 1324004, 2206910, 12719981, 14722772, 15166008, 16956961 and 2 more]; SLC7A9 [PMID 1324004, 2206910, 11076394, 11076396, 12719981, 12811560 and 6 more]; SLC8A2 [PMID 1324004, 2206910, 2484986, 12406570, 12719981, 14722772 and 4 more].
RRM1 catalyses a step that precedes the step catalysed by SLC9A1 [PMID 1324004, 2206910, 2536298, 2581505, 7631746, 7759094 and 11 more]; SLC9A2 [PMID 1324004, 2206910, 2536298, 2581505, 7631746, 7759094 and 11 more]; SLC9A3 [PMID 1324004, 2206910, 2536298, 2581505, 7631746, 7759094 and 11 more]; SLC9A4 [PMID 1324004, 2206910, 2536298, 2581505, 7631746, 7759094 and 11 more]; SLC9A7 [PMID 1324004, 2206910, 11279194, 12719981, 14722772, 15166008 and 4 more]; SLC9A8 [PMID 1324004, 2206910, 11279194, 12719981, 14722772, 15166008 and 4 more]; SLCO1A2 [PMID 8787677, 9007731, 9334206, 12507753, 14722772]; SLCO1B1 [PMID 9007731, 9334206, 10358072, 12507753, 14722772]; SLCO1C1 [PMID 9007731, 9334206, 12507753, 14722772]; SLCO2A1 [PMID 8787677, 9334206, 12507753, 14722772]; SLCO2B1 [PMID 9007731, 9334206, 12507753, 14722772]; SLCO3A1 [PMID 8787677, 9007731, 9334206, 12507753, 14722772]; SLCO4A1 [PMID 8787677, 9007731, 9334206, 12507753, 14722772].
RRM1 controls consumption of (6S)-5-formyltetrahydrofolate(2-) [PMID 8522195, 12207015, 12764149]; 2-amino-3-oxoadipic acid [PMID 7592562]; 5-aminolevulinic acid [PMID 7592562]; ADP [PMID 14729598]; CDP(3-) [PMID 14729598, 16376858]; Folate [PMID 1631094, 6882460, 15153070]; UDP(3-) [PMID 14729598, 16376858]; dihydrofolate(2-) [PMID 1631094, 6882460, 15153070]; ferricytochrome b5 [PMID 15907797, 17530838, 18286258]; ferrocytochrome b5 [PMID 15907797, 17530838, 18286258]; stearoyl-CoA(4-) [PMID 15907797, 17530838, 18286258]; thioredoxin dithiol [PMID 14729598].
RRM1 controls production of (6R)-5,10-methenyltetrahydrofolate [PMID 8522195, 12207015, 12764149]; 2-amino-3-oxoadipic acid [PMID 7592562]; 5-aminolevulinic acid [PMID 7592562]; Folate [PMID 1631094, 6882460, 15153070]; dADP(3-) [PMID 14729598, 16376858]; dCDP(3-) [PMID 14729598, 16376858]; dGDP(3-) [PMID 14729598, 16376858]; dUDP(3-) [PMID 14729598, 16376858]; dihydrofolate(2-) [PMID 1631094, 6882460, 15153070]; ferricytochrome b5 [PMID 15907797, 17530838, 18286258]; ferrocytochrome b5 [PMID 15907797, 17530838, 18286258]; stearoyl-CoA(4-) [PMID 15907797, 17530838, 18286258]; thioredoxin disulfide [PMID 14729598].
RRM1 controls transport of the chemical Sodium [PMID 1324004, 2206910, 12719981, 14722772, 15166008, 16956961 and 2 more]; chloride [PMID 1324004, 2206910, 12719981, 15166008, 16956961, 18195088 and 1 more]; hydrogencarbonate [PMID 14722772]; taurine [PMID 1324004, 2206910, 12719981, 15166008, 16956961, 18195088 and 1 more].
RRM1 is in a complex with RRM2 [PMID 14681455, 18997010, 24600515].